Regulon: PyrR regulon
Species: Clostridium sp. OhILAs
Database: RegPrecise 3
Biological process: Pyrimidine metabolism
Effector: PyrR
Regulator family: RF00515
Regulog: PyrR - Clostridiaceae
Regulator type: RNA regulatory element
Size: 7 genes in 3 operons
Method: comparative genomics reconstruction; positions are relative to the first gene's start codon

Regulated operons:
- pyrB. Element: TTACCTTTAAATTAG... at -94 (score 44.7). Genes: pyrB (Clos_2188): Aspartate carbamoyltransferase (EC 2.1.3.2).
- pyrC-pyrF-pyrK-pyrD-pyrE. Element: GTCGACCTTTAAGAA... at -494 (score 33.5). Genes: pyrC (Clos_2194): Dihydroorotase (EC 3.5.2.3); pyrF (Clos_2193): Orotidine 5'-phosphate decarboxylase (EC 4.1.1.23); pyrK (Clos_2192): Dihydroorotate dehydrogenase electron transfer subunit (EC 1.3.3.1); pyrD (Clos_2191): Dihydroorotate dehydrogenase, catalytic subunit (EC 1.3.3.1); pyrE (Clos_2190): Orotate phosphoribosyltransferase (EC 2.4.2.10).
- pyrP. Element: ATAAATCTTTAATGC... at -241 (score 54.8); TAATACCTTTAAATC... at -96 (score 41.3). Genes: pyrP (Clos_1951): Uracil permease.
